Curated chemical-gene interactions, Comparative Toxicogenomics Database
Organism: Danio rerio

Effects on cell and tissue processes:
- the compound inhibits the reaction [dorsomorphin results in decreased chordate embryonic development], in Embryo, Nonmammalian (PMID 30157643)
- the compound inhibits the reaction [tris(1,3-dichloro-2-propyl)phosphate results in decreased chordate embryonic development], in Embryo, Nonmammalian (PMID 30157643)
- the compound inhibits the reaction [dorsomorphin results in decreased dorsal/ventral pattern formation], in Embryo, Nonmammalian (PMID 30157643)
- the compound inhibits the reaction [tris(1,3-dichloro-2-propyl)phosphate results in decreased epiboly involved in gastrulation with mouth forming second], in Embryo, Nonmammalian (PMID 30157643)

Compound: 4'-hydroxychalcone (MeSH C561448)
